C2CD3 (Homo sapiens): relations recorded in Comparative Toxicogenomics Database
Pathway Commons computed the links between genes from records about chemicals. Many just mean that two genes share a chemical or a treatment in the cited papers.

C2CD3 has its state changed by ADIPOQ [PMID 19081562, 27156127]; AKR1C3 [PMID 19010312, 20036328, 27156127]; BMP15 [PMID 22366471, 27156127]; BMP2 [PMID 23313114, 27156127]; CGA [PMID 19501113, 20378682, 22451503, 27156127]; CGB3 [PMID 8263139, 18191855, 19368227, 20130263, 22429990, 22461451 and 2 more]; CGB5 [PMID 8263139, 18191855, 19368227, 20130263, 22429990, 22461451 and 2 more]; CGB8 [PMID 8263139, 18191855, 19368227, 20130263, 22429990, 22461451 and 2 more]; COMT [PMID 15288375, 27156127]; CYP19A1 [PMID 9435150, 16024248, 16030167, 16054388, 16569475, 21259292 and 4 more]; CYP1A1 [PMID 27156127, 31374317]; CYP2C19 [PMID 9714305, 27156127]; ESR1 [PMID 16061840, 27156127]; ESRRA [PMID 20351196, 27156127]; FGF8 [PMID 27156127]; FGF9 [PMID 22798350, 27156127]; FSHB [PMID 8263139, 17028438, 18535249, 19081562, 19501113, 22067323 and 12 more]; GDF9 [PMID 22366471, 27156127]; HSD17B1 [PMID 16054388, 18855374, 27156127]; HSD17B12 [PMID 16166196, 17280614, 17641292, 27156127]; HSD17B2 [PMID 16054388, 27156127]; HSD17B4 [PMID 16054388, 27156127]; HSD17B7 [PMID 16054388, 27156127]; IGF1 [PMID 17656051, 19081562, 21239528, 21315524, 22798350, 23152920 and 2 more]; IGF2 [PMID 24055520, 27156127].
C2CD3 has its state changed by LHB [PMID 8263139, 19394185, 23433069, 27156127]; NAMPT [PMID 23315983, 27156127]; PRL [PMID 2943108, 12650681, 27156127]; SULT1E1 [PMID 27156127]; TGFB1 [PMID 18635743, 27156127]; TNF [PMID 16030167, 27156127].
C2CD3 is affected by (-)-epigallocatechin 3-gallate [PMID 22079256]; 17beta-estradiol [PMID 27156127]; Arsenic [PMID 18414638, 25304211]; FR900359 [PMID 37730182]; Resveratrol [PMID 23557933]; aflatoxin B1 [PMID 30157460]; aristolochic acid A [PMID 33212167]; benzo[a]pyrene [PMID 32234424]; dicrotophos [PMID 28302478]; doxorubicin [PMID 29803840]; ethyl methanesulfonate [PMID 23649840]; methotrexate [PMID 24449571]; methyl methanesulfonate [PMID 23649840]; paracetamol [PMID 22230336]; potassium chromate [PMID 22079256].
C2CD3 is in a complex with ESR1.